O-methyltransferase
KEGG ortholog K21178
Symbol: sgcD4
EC: 2.1.1.-

[Reactions catalysed]
3,4-Dihydro-7-hydroxy-2-methylene-3-oxo-2H-1,4-benzoxazine-5-carboxylate <=> 3,4-Dihydro-7-methoxy-2-methylene-3-oxo-2H-1,4-benzoxazine-5-carboxylic acid (R11364)

[Pathways]
Biosynthesis of enediyne antibiotics (map01059)
Metabolic pathways (map01100)
Biosynthesis of secondary metabolites (map01110)

[Modules]
C-1027 benzoxazolinate moiety biosynthesis, chorismate => benzoxazolinyl-CoA (M00826)

[Functional classification]
KEGG Orthology (KO) > Brite Hierarchies > Protein families: metabolism > Polyketide biosynthesis proteins
Polyketide biosynthesis proteins > Polyketide tailoring proteins > Methylase

[Cross-references]
COG: COG2890

[References]
Liu W et al. Biosynthesis of the enediyne antitumor antibiotic C-1027. Science 297:1170-3 (2002) doi:10.1126/science.1072110
Van Lanen SG et al. Biosynthesis of the enediyne antitumor antibiotic C-1027 involves a new branching point in chorismate metabolism. Proc Natl Acad Sci U S A 105:494-9 (2008) doi:10.1073/pnas.0708750105
